Pathway figure: Putative model for the development of (cardiac) lipid-induced insulin resistance
Paper: Putative Role of Protein Palmitoylation in Cardiac Lipid-Induced Insulin Resistance. Francesco Schianchi, et al. Int J Mol Sci. 2020 Dec;21(24):9438. PMC7764417, F2
Automatic matches of the figure's words to Homo sapiens gene names (unchecked): CD36, AKT2, IRS1

Caption: Putative model for the development of (cardiac) lipid-induced insulin resistance. Increasing concentrations of extracellular fatty acids (mostly palmitate) stimulate the uptake of lipids into myocytes via CD36, resulting in an increase in endosomal pH (1). This loss of endosomal acidification (red arrow) causes loss of endosomal CD36 retention, thus allowing an abnormal amount of CD36 molecules to relocate to the sarcolemma (2). Loss of endosomal acidification also impacts GLUT4, which is kicked out from the endosome to relocate to GSVs (3). The increased presence of CD36 at the plasma membrane (4) causes an increase in fatty acid uptake and subsequent accumulation of lipid species such as diacylglycerol (DAG) and ceramide (CER). DAG is known to inhibit IRS-1 via activation of JNK/IKK and PKCθ, finally hindering the insulin signaling pathway. CER acts on Akt2 (5), making the kinase unable to exert the inhibitory phosphorylation on RabGAP AS160 (6). Consequently, Rab protein activity is impaired (7), thus halting the translocation of GLUT4 vesicles from GSVs to the sarcolemma (8). Accordingly, glucose uptake is inhibited (9). Note the resultant juxtaposed localization of CD36 and GLUT4 in the insulin-resistant myocyte.
